scyllo-inosamine-4-phosphate amidinotransferase
Rhea reaction RHEA:13265

Enzyme classification: EC 2.1.4.2, scyllo-inosamine-4-phosphate amidinotransferase
Equation: 1-amino-1-deoxy-scyllo-inositol 4-phosphate + L-arginine = 1-guanidino-1-deoxy-scyllo-inositol 4-phosphate + L-ornithine
Left side:
- 1-amino-1-deoxy-scyllo-inositol 4-phosphate [1-ammonio-1-deoxy-scyllo-inositol 4-phosphate(1−)]: CHEBI:58325; formula C6H13NO8P, charge -1; SMILES [NH3+][C@@H]1[C@@H](O)[C@H](O)[C@@H](OP(=O)([O-])[O-])[C@H](O)[C@H]1O
- L-arginine [L-argininium(1+)]: CHEBI:32682; formula C6H15N4O2, charge 1; SMILES NC(=[NH2+])NCCC[C@H]([NH3+])C(=O)[O-]
Right side:
- 1-guanidino-1-deoxy-scyllo-inositol 4-phosphate [1-guanidino-1-deoxy-scyllo-inositol 4-phosphate(1−)]: CHEBI:57656; formula C7H15N3O8P, charge -1; SMILES NC(=[NH2+])N[C@H]1[C@H](O)[C@@H](O)[C@H](OP(=O)([O-])[O-])[C@@H](O)[C@@H]1O
- L-ornithine [L-ornithinium(1+)]: CHEBI:46911; formula C5H13N2O2, charge 1; SMILES [NH3+]CCC[C@H]([NH3+])C(=O)[O-]
Reaction SMILES (left to right): [NH3+][C@@H]1[C@@H](O)[C@H](O)[C@@H](OP(=O)([O-])[O-])[C@H](O)[C@H]1O.NC(=[NH2+])NCCC[C@H]([NH3+])C(=O)[O-]>>NC(=[NH2+])N[C@H]1[C@H](O)[C@@H](O)[C@H](OP(=O)([O-])[O-])[C@@H](O)[C@@H]1O.[NH3+]CCC[C@H]([NH3+])C(=O)[O-]
Status: approved, chemically balanced.
Gene Ontology function: GO:0015069 scyllo-inosamine-4-phosphate amidinotransferase activity
Cross-references: MetaCyc 2.1.4.2-RXN; KEGG R03477

Enzymes curated in Swiss-Prot (4 proteins, 2 organisms):
- Streptomyces glaucescens: strB1, Inosamine-phosphate amidinotransferase 1 (Q54258); strB2, Putative inosamine-phosphate amidinotransferase 2 (Q54264)
- Streptomyces griseus: strB1, Inosamine-phosphate amidinotransferase 1 (P08078); strB2, Putative inosamine-phosphate amidinotransferase 2 (P29780)

Literature: PMID:5935341, PMID:9922132
